Organism: Homo sapiens

Steps, following the curated links (steps without a link are placed after those that make their inputs):

(1) AKT1 E17K mutant binds PIP2
Substitution of glutamic acid with lysine at position 17 of AKT1 results in constitutive plasma membrane localization of AKT1, independent of PI3K activity and PIP3 generation (Carpten et al. 2007). This constitutive plasma membrane targeting of AKT1 E17K mutant is due to an increased affinity for PIP2 (Landgraf et al. 2008).
AKT1 E17K [cytosol] + PIP2 [plasma membrane] → AKT1 E17K mutant:PIP2 [plasma membrane]
Where:
  PIP2 = 1-phosphatidyl-1D-myo-inositol 4,5-bisphosphate(5-)
  AKT1 E17K mutant:PIP2 = complex of AKT1 E17K, PIP2
PMID: 18954143, 17611497
Followed by: step 2

(2) AKT1 E17K mutant is phosphorylated by TORC2 complex
PIP2-binding AKT1 E17K mutants are anchored to the plasma membrane in the absence of PI3K activity and are constitutively phosphorylated on serine S473, presumably by the TORC2 complex (Carpten et al. 2007, Landgraf et al. 2008).
AKT1 E17K mutant:PIP2 [plasma membrane] + ATP [cytosol] → ADP [cytosol] + p-S473-AKT1 E17K mutant:PIP2 [plasma membrane]
Catalyst: mTORC2:PIP3 [plasma membrane], protein serine/threonine kinase activity (active unit: mTOR) (EC 2.7.11.-)
Where:
  p-S473-AKT1 E17K mutant:PIP2 = complex of PIP2, p-S473-AKT1 E17K
  p-S473-AKT1 E17K: with O-phospho-L-serine at 473
  mTORC2:PIP3 = complex of RICTOR, PRR5, MAPKAP1:PIP3, mTOR, mLst8
  MAPKAP1:PIP3 = complex of MAPKAP1, PIP3
  PIP3 = 1-phosphatidyl-1D-myo-inositol 3,4,5-trisphosphate(7-)
PMID: 18954143, 17611497
Followed by: step 3

(3) PIP2-bound p-S473-AKT1 mutant binds PIP2-bound PDPK1
A portion of PDPK1 (PDK1) is anchored to the plasma membrane in the absence of PI3K activity through PIP2 binding (Currie et al. 1999). This PIP2-bound PDPK1 is able to bind and phosphorylate PIP2-bound AKT E17K mutants (Carpten et al. 2007, Landgraf et al. 2008) phosphorylated on serine residue S473.
p-S473-AKT1 E17K mutant:PIP2 + PDPK1:PIP2 → PDPK1:p-S473-AKT1 E17K mutant:PIP2
Compartment: plasma membrane
Where:
  PDPK1:PIP2 = complex of PIP2, PDPK1
  PDPK1:p-S473-AKT1 E17K mutant:PIP2 = complex of p-S473-AKT1 E17K mutant:PIP2, PDPK1:PIP2
PMID: 9895304, 18954143, 17611497
Follows, from another pathway: PDPK1 binds PIP2
Followed by: step 4

(4) PDPK1 phosphorylates AKT1 E17K mutant
PIP2-bound AKT1 E17K mutant is constitutively phosphorylated on threonine residue T308 (Carpten et al. 2007, Landgraf et al. 2008), presumably by PIP2-bound PDPK1 (Currie et al. 1999).
PDPK1:p-S473-AKT1 E17K mutant:PIP2 [plasma membrane] + ATP [cytosol] → ADP [cytosol] + p-T308,S473-AKT1 E17K [cytosol] + PDPK1:PIP2 [plasma membrane]
Catalyst: PDPK1:p-S473-AKT1 E17K mutant:PIP2 [plasma membrane], protein serine/threonine kinase activity (active unit: PDPK1) (EC 2.7.11.-)
Where:
  p-T308,S473-AKT1 E17K: with O-phospho-L-serine at 473, O-phospho-L-threonine at 308
PMID: 9895304, 18954143, 17611497
Followed by: step 16, step 5, step 10, step 12, step 13, step 17, step 15, step 11, step 14

(5) AKT1 E17K mutant translocates to the nucleus
AKT1 E17K gain-of-function mutant is expected to translocate to the nucleus, like the wild-type AKT (Borgatti et al. 2003), but this has not been directly experimentally tested.
p-T308,S473-AKT1 E17K [cytosol] → p-T308,S473-AKT1 E17K [nucleoplasm]
PMID: 12767043
Followed by: step 9, step 8, step 7, step 6

(6) AKT1 E17K mutant phosphorylates NR4A1 (NUR77)
AKT1 E17K gain-of-function mutant is expected to phosphorylate NR4A1, like the wild-type AKT (Pekarsky et al. 2001), but this has not been experimentally tested.
ATP + NR4A1 → ADP + p-S351-NR4A1
Compartment: nucleoplasm
Catalyst: p-T308,S473-AKT1 E17K, protein serine/threonine kinase activity (EC 2.7.11.-)
Where:
  p-S351-NR4A1: with O-phospho-L-serine at 351
PMID: 11274386

(7) AKT1 E17K mutant phosphorylates forkhead box transcription factors
AKT1 E17K gain-of-function mutant phosphorylates FOXO3 (Carpten et al. 2007), and is expected to phosphorylate other forkhead box transcription factor family members, FOXO1 and FOXO4, and possibly FOXO6, like the wild-type AKT (Brunet et al. 1999, Rena et al. 1999, Matsuzaki et al. 2005), but this has not been experimentally tested.
FOXO1,FOXO3,FOXO4,(FOXO6) + 3 ATP → 3 ADP + p-T24,S256,S319-FOXO1,p-T32,S253,S315-FOXO3,p-T32,S197,S262-FOXO4,(p-T26,S184-FOXO6)
Compartment: nucleoplasm
Catalyst: p-T308,S473-AKT1 E17K, protein serine/threonine kinase activity (EC 2.7.11.-)
Where:
  FOXO1,FOXO3,FOXO4,(FOXO6) = any of FOXO1, FOXO3, FOXO4, FOXO6
  p-T24,S256,S319-FOXO1,p-T32,S253,S315-FOXO3,p-T32,S197,S262-FOXO4,(p-T26,S184-FOXO6) = any of p-T24,S256,S319-FOXO1, p-T32,S253,S315-FOXO3, p-T32,S197,S262-FOXO4, p-T26,S184-FOXO6
  p-T24,S256,S319-FOXO1: with O-phospho-L-threonine at 24, O-phospho-L-serine at 256, O-phospho-L-serine at 319
  p-T32,S253,S315-FOXO3: with O-phospho-L-serine at 253, O-phospho-L-serine at 315, O-phospho-L-threonine at 32
  p-T32,S197,S262-FOXO4: with O-phospho-L-serine at 197, O-phospho-L-serine at 262, O-phospho-L-threonine at 32
  p-T26,S184-FOXO6: with O-phospho-L-threonine at 26, O-phospho-L-serine at 184
PMID: 10358075, 16272144, 17611497, 10102273

(8) AKT1 E17K mutant phosphorylates CREB1
AKT1 E17K gain-of-function mutant is expected to phosphorylate CREB1, like the wild-type AKT (Du et al. 1998), but this has not been experimentally tested.
ATP + CREB1 → ADP + p-S133-CREB1
Compartment: nucleoplasm
Catalyst: p-T308,S473-AKT1 E17K, protein serine/threonine kinase activity (EC 2.7.11.-)
Where:
  p-S133-CREB1: with O-phospho-L-serine at 133
PMID: 9829964

(9) AKT1 E17K mutant phosphorylates RSK
AKT1 E17K gain-of-function mutant is expected to phosphorylate ribosomal protein S6 kinase beta-2, like the wild-type AKT (Koh et al. 1999), but this has not been experimentally tested.
RPS6KB2 + 2 ATP → 2 ADP + p-S15,S356-RPS6KB2
Compartment: nucleoplasm
Catalyst: p-T308,S473-AKT1 E17K, protein serine/threonine kinase activity (EC 2.7.11.-)
Where:
  p-S15,S356-RPS6KB2: with O-phospho-L-serine at 15, O-phospho-L-serine at 356
PMID: 10490848

(10) AKT1 E17K mutant phosphorylates TSC2, inhibiting it
AKT1 E17K gain-of-function mutant is expected to phosphorylate TSC2 and inhibit it, like the wild-type AKT (Inoki et al. 2002, Manning et al. 2002), but this has not been experimentally tested.
TSC2 + 2 ATP → 2 ADP + Phospho-TSC2
Compartment: cytosol
Catalyst: p-T308,S473-AKT1 E17K, protein serine/threonine kinase activity (EC 2.7.11.-)
Where:
  Phospho-TSC2: with O-phospho-L-serine at 939, O-phospho-L-threonine at 1462
PMID: 12150915, 12172553

(11) AKT1 E17K mutant phosphorylates CHUK (IKKalpha)
AKT1 E17K gain-of-function mutant is expected to phosphorylate CHUK (IKKalpha), like the wild-type AKT (Ozes et al. 1999), but this has not been experimentally tested.
CHUK + ATP → p-T23-CHUK + ADP
Compartment: cytosol
Catalyst: p-T308,S473-AKT1 E17K, protein serine/threonine kinase activity (EC 2.7.11.-)
Where:
  p-T23-CHUK: with O-phospho-L-threonine at 23
PMID: 10485710

(12) AKT1 E17K mutant phosphorylates caspase-9
AKT1 E17K gain-of-function mutant is expected to phosphorylate caspase-9 (CASP9), like the wild-type AKT (Cardone et al. 1998), but this has not been experimentally tested.
CASP9(1-416) + ATP → p-S196-CASP9 + ADP
Compartment: cytosol
Catalyst: p-T308,S473-AKT1 E17K, protein serine/threonine kinase activity (EC 2.7.11.-)
Where:
  p-S196-CASP9: with O-phospho-L-serine at 196
PMID: 9812896

(13) AKT1 E17K mutant phosphorylates BAD
AKT1 E17K gain-of-function mutant phosphorylates BAD (Guo et al. 2010). AKT-mediated BAD phosphorylation inactivates BAD, thereby preventing BAD-mediated apoptosis (Del Peso et al. 1997).
BAD + ATP → ADP + p-S99-BAD
Compartment: cytosol
Catalyst: p-T308,S473-AKT1 E17K, protein serine/threonine kinase activity (EC 2.7.11.-)
Where:
  p-S99-BAD: with O-phospho-L-serine at 99
PMID: 9381178, 20440266

(14) AKT1 E17K mutant phosphorylates GSK3
AKT1 E17K gain-of-function mutant preserves the ability to phosphorylate GSK3 (Malanga et al. 2008). AKT-mediated phosphorylation inactivates GSK3 and enables WNT-independent stabilization of beta-catenin (CTNNB1) (Haq et al. 2003). AKT-mediated inactivation of GSK3 also triggers changes in glucose metabolism (Ueki et al. 1997).
GSK3 + ATP → ADP + p-S9/21-GSK3
Compartment: cytosol
Catalyst: p-T308,S473-AKT1 E17K, protein serine/threonine kinase activity (EC 2.7.11.-)
Where:
  GSK3 = any of GSK3A, GSK3B
  p-S9/21-GSK3 = any of p-S21-GSK3A, p-S9-GSK3B
  p-S21-GSK3A: with O-phospho-L-serine at 21
  p-S9-GSK3B: with O-phospho-L-serine at 9
PMID: 9478990, 12668767, 18256540

(15) AKT1 E17K mutant phosphorylates AKT1S1 (PRAS40)
AKT1 E17K gain-of-function mutant is expected to phosphorylate AKT1S1 (PRAS40), like the wild-type AKT (Kovacina et al. 2003), but this has not been experimentally tested.
2 ATP + AKT1S1 → p-S183,S221,T246-AKT1S1 + 2 ADP
Compartment: cytosol
Catalyst: p-T308,S473-AKT1 E17K, protein serine/threonine kinase activity (EC 2.7.11.-)
Where:
  p-S183,S221,T246-AKT1S1: with O-phospho-L-serine at 183, O-phospho-L-threonine at 246, O-phospho-L-serine at 221
PMID: 12524439

(16) AKT1 E17K mutant phosphorylates p21Cip1 and p27Kip1
AKT1 E17K gain-of-function mutant preserves the ability to phosphorylate CDKN1B i.e. p27Kip1 (Malanga et al. 2008) and is expected to phosphorylate CDKN1A i.e. p21Cip1, like the wild-type AKT (Viglietto et al. 2002), although this has not been experimentally tested.
p21,p27 + ATP → ADP + p-T-CDKN1A/B
Compartment: cytosol
Catalyst: p-T308,S473-AKT1 E17K, protein serine/threonine kinase activity (EC 2.7.11.-)
Where:
  p21,p27 = any of CDKN1A, CDKN1B
  p-T-CDKN1A/B = any of p-T145-CDKN1A, p-T157-CDKN1B
  p-T145-CDKN1A: with O-phospho-L-threonine at 145
  p-T157-CDKN1B: with O-phospho-L-threonine at 157
PMID: 12244303, 18256540

(17) AKT1 E17K mutant phosphorylates MDM2
AKT1 E17K gain-of-function mutant is expected to phosphorylate MDM2, like the wild-type AKT (Zhou et al. 2001, Feng et al. 2004, Milne et al. 2004), but this has not been experimentally tested.
2 ATP + MDM2 → 2 ADP + p-MDM2
Compartment: cytosol
Catalyst: p-T308,S473-AKT1 E17K, protein serine/threonine kinase activity (EC 2.7.11.-)
Where:
  p-MDM2: with O-phospho-L-serine at 166, O-phospho-L-serine at 188
PMID: 11715018, 15527798, 15169778

(18) AKT inhibitors block AKT membrane recruitment
AKT inhibitors bind AKT and prevent its association with the membrane, thereby blocking AKT activation (Kondapaka et al. 2003, Yap et al. 2011, Berndt et al. 2010). AKT inhibitors annotated here target all AKT isoforms (AKT1, AKT2 and AKT3). None of the annotated inhibitors are AKT E17K mutant specific and none of them have been approved for clinical use. For a recent review, please refer to Liu et al. 2009.
AKT/AKT1 E17K mutant + AKT inhibitors → AKT inhibitors:AKT
Compartment: cytosol
Where:
  AKT/AKT1 E17K mutant = any of AKT, AKT1 E17K
  AKT = any of AKT1, AKT3, AKT2
  AKT inhibitors = any of MK2206, TCN, KRX-041
  MK2206 = MK-2206 [Guide to Pharmacology:7945]
  TCN = triciribine [Guide to Pharmacology:5920]
  KRX-041 = perifosine [Guide to Pharmacology:7424]
  AKT inhibitors:AKT = complex of AKT/AKT1 E17K mutant, AKT inhibitors
PMID: 20489726, 14617782, 22025163, 19644473

Members (26): AKT1, AKT1S1, AKT2, AKT3, BAD, CASP9, CDKN1A, CDKN1B, CHUK, CREB1, FOXO1, FOXO3, FOXO4, FOXO6, GSK3A, GSK3B, MAPKAP1, MDM2, MLST8, MTOR, NR4A1, PDPK1, PRR5, RICTOR, RPS6KB2, TSC2

Pathway: Constitutive Signaling by AKT1 E17K in Cancer
Reactome R-HSA-5674400

Parent pathway: PI3K/AKT Signaling in Cancer

While AKT1 gene copy number, expression level and phosphorylation are often increased in cancer, only one low frequency point mutation has been repeatedly reported in cancer and functionally studied. This mutation represents a substitution of a glutamic acid residue with lysine at position 17 of AKT1, and acts by enabling AKT1 to bind PIP2. PIP2-bound AKT1 is phosphorylated by TORC2 complex and by PDPK1 that is always present at the plasma membrane, due to low affinity for PIP2. Therefore, E17K substitution abrogates the need for PI3K in AKT1 activation (Carpten et al. 2007, Landgraf et al. 2008).
PMID: 18954143, 17611497